Regulon: EutR regulon
Species: Rhizobium sp. NGR234
Database: RegPrecise 3
Biological process: Ethanolamine utilization
Effector: Ethanolamine
Regulator family: RpiR
Regulator locus tag: NGR_c21480
Regulog: EutR - Rhizobiales
Regulator type: Transcription factor
Size: 6 genes in 2 operons
Method: comparative genomics reconstruction; positions are relative to the first gene's start codon

Regulated operons:
Operon eutR
  Sites: CGTGAAAAGAATTCTTCACG at -136 (score 5.7); TCTGAAACGATCTTTTCAGT at -94 (score 5.7)
  eutR (NGR_c21480): Transcriptional regulator of ethanolamine utilization, RpiR family
Operon eutA-eutT-eutB-eutX-eutY
  Sites: ACTGAAAAGATCGTTTCAGA at -93 (score 5.7); CGTGAAGAATTCTTTTCACG at -51 (score 5.7)
  eutA (NGR_c21470): putative N-formylglutamate amidohydrolase family protein
  eutT (NGR_c21460): Ethanolamine permease, APC family
  eutB (NGR_c21450): glutamine synthetase family protein
  eutX (NGR_c21440): Aldehyde dehydrogenase (EC 1.2.1.3)
  eutY (NGR_c21430): Alcohol dehydrogenase (EC 1.1.1.1)
